Protein lipoylation via endogenous pathway in Aliivibrio salmonicida (strain LFI1238) (Vibrio salmonicida (strain LFI1238))

Class: Protein modification

Sub-pathway: protein N(6)-(lipoyl)lysine from octanoyl-[acyl-carrier-protein]
Step 2 of 2: Lipoyl synthase, gene lipA (VSAL_I0979), UniProt B6EIF3, EC 2.8.1.8
  [[Fe-S] cluster scaffold protein carrying a second [4Fe-4S](2+) cluster] + N(6)-octanoyl-L-lysyl-[protein] + 2 oxidized [2Fe-2S]-[ferredoxin] + 2 S-adenosyl-L-methionine + 4 H(+) = [[Fe-S] cluster scaffold protein] + N(6)-[(R)-dihydrolipoyl]-L-lysyl-[protein] + 4 Fe(3+) + 2 hydrogen sulfide + 2 5'-deoxyadenosine + 2 L-methionine + 2 reduced [2Fe-2S]-[ferredoxin] [RHEA:16585]
  Cofactors: [4Fe-4S] cluster
  Location: Cytoplasm
  Evidence for the pathway: by sequence model
